Pathway: hydrogen sulfide biosynthesis
Organism: Shigella dysenteriae serotype 1 (strain Sd197)

Class: Sulfur metabolism

Sub-pathway: sulfite from sulfate
Step 1 of 3: Sulfate adenylyltransferase subunit 2, gene cysD (SDY_2951), UniProt Q32CH8, EC 2.7.7.4
  sulfate + ATP + H(+) = adenosine 5'-phosphosulfate + diphosphate [RHEA:18133]
  Function: With CysN forms the ATP sulfurylase (ATPS) that catalyzes the adenylation of sulfate producing adenosine 5'-phosphosulfate (APS) and diphosphate, the first enzymatic step in sulfur assimilation pathway. APS synthesis involves the formation of a high-energy phosphoric-sulfuric acid anhydride bond driven by GTP hydrolysis by CysN coupled to ATP hydrolysis by CysD.
  Evidence for the pathway: by sequence model
Step 1 of 3: Sulfate adenylyltransferase subunit 1, gene cysN (SDY_2950), UniProt Q32CH9, EC 2.7.7.4
  sulfate + ATP + H(+) = adenosine 5'-phosphosulfate + diphosphate [RHEA:18133]
  Function: With CysD forms the ATP sulfurylase (ATPS) that catalyzes the adenylation of sulfate producing adenosine 5'-phosphosulfate (APS) and diphosphate, the first enzymatic step in sulfur assimilation pathway. APS synthesis involves the formation of a high-energy phosphoric-sulfuric acid anhydride bond driven by GTP hydrolysis by CysN coupled to ATP hydrolysis by CysD.
  Evidence for the pathway: by sequence model
Step 2 of 3: Adenylyl-sulfate kinase, gene cysC (SDY_2949), UniProt Q32CI0, EC 2.7.1.25
  adenosine 5'-phosphosulfate + ATP = 3'-phosphoadenylyl sulfate + ADP + H(+) [RHEA:24152]
  Function: Catalyzes the synthesis of activated sulfate.
  Evidence for the pathway: by sequence model
Step 3 of 3: Phosphoadenosine 5'-phosphosulfate reductase, gene cysH (SDY_2964), UniProt Q32CG5, EC 1.8.4.8
  [thioredoxin]-disulfide + sulfite + adenosine 3',5'-bisphosphate + 2 H(+) = [thioredoxin]-dithiol + 3'-phosphoadenylyl sulfate [RHEA:11724]
  Location: Cytoplasm
  Evidence for the pathway: by sequence model

Sub-pathway: hydrogen sulfide from sulfite (NADPH route)
Step 1 of 1: Sulfite reductase [NADPH] hemoprotein beta-component, gene cysI (SDY_2965), UniProt Q32CG4, EC 1.8.1.2
  hydrogen sulfide + 3 NADP(+) + 3 H2O = sulfite + 3 NADPH + 4 H(+) [RHEA:13801]
  Cofactors: siroheme, [4Fe-4S] cluster
  Evidence for the pathway: by sequence model
Step 1 of 1: Sulfite reductase [NADPH] flavoprotein alpha-component, gene cysJ (SDY_2966), UniProt Q32CG3, EC 1.8.1.2
  hydrogen sulfide + 3 NADP(+) + 3 H2O = sulfite + 3 NADPH + 4 H(+) [RHEA:13801]
  Cofactors: FAD, FMN
  Evidence for the pathway: by sequence model
